# ZBTB9
Organism: Homo sapiens
Identifier: Q96C00
Protein name: Zinc finger and BTB domain-containing protein 9

Regulation collected from pathway and interaction resources:
1. E2F4 (Transcription factor E2F4) regulates transcription of ZBTB9 [HTRIdb; PMID 17531812]
2. Binding partners, no direction known: EHHADH [HuRI, IntAct; PMID 25416956, 32296183]; KRTAP10-7 [HuRI, IntAct; PMID 25416956, 32296183]; KRTAP10-9 [HuRI, IntAct; PMID 25416956, 32296183]; KRTAP12-2 [HuRI, IntAct; PMID 25416956, 32296183]; MDFI [HuRI, IntAct; PMID 25416956, 32296183]; MED29 [HINT, SPIKE; PMID 15175163, 33961781, 17145710]; MORF4L1 [HuRI, IntAct; PMID 25416956, 31515488]; PIN1 [HuRI, IntAct; PMID 25416956, 32296183]; TSR2 [HuRI, IntAct; PMID 25416956, 32296183]; ZNF408 [HINT, IntAct; PMID 33961781, 20211142]

Intercellular roles and location: intracellular